Reaction: PMF (MNXM01) [side 1] + (Z,Z,Z)-7,10,13-Hexadecatrienoic Acid (MNXM744732) [side 2] = PMF (MNXM01) [side 2] + (Z,Z,Z)-7,10,13-Hexadecatrienoic Acid (MNXM744732) [side 1]
Mass and charge balanced. Transport between compartments.
Compounds:
- PMF (MNXM01; mnx:PMF), H, charge 1, SMILES [H+]
- (Z,Z,Z)-7,10,13-Hexadecatrienoic Acid (MNXM744732; biggM:hexdtr), C16H25O2, charge -1, SMILES CCCCCC/C=C/C/C=C/C/C=C/CC(=O)[O-]

The same reaction in each source database:
- BiGG: H+ [mitochondrion] + (Z,Z,Z)-7,10,13-Hexadecatrienoic Acid [cytosol] = H+ [cytosol] + (Z,Z,Z)-7,10,13-Hexadecatrienoic Acid [mitochondrion]

Names: Transport of 7, 10, 13-Hexadecatrienoic Acid into Cytosol

Source identifiers: BiGG HEXDTRtm
MetaNetX MNXR158159
